(+)-Camphor: biotransformation pathway (enviPath, EAWAG-BBD)

Camphor exists in two enantiomers, but the (+)-isomer is more widely distributed. The bicyclic monoterpene ketone (+)-camphor is one of the major components in the leaves of common sage. Camphor and other terpenoid compounds do not accumulate in the environment due to their ready metabolism by many soil bacteria. The best studied reactions of this type are the early steps of the (+)-camphor degradation pathway which require the cytochrome P-450cam hydroxylase operon (camDCAB) on the CAM plasmid of Pseudomonas putida ATCC 17453. Reactions for the partial oxidation of (+)-camphor have been shown to proceed by an initial hydroxylation at carbon 5, followed by dehydrogenation to form 2,5-diketocamphane. Subsequent ring oxidation by a 1,2-monooxygenase, results in the formation of a 5-oxo-1,2-campholide ([http://www.ncbi.nlm.nih.gov/pubmed/8515237|Jones et al., 1993]). This 5-oxo-1,2-campholide may be unstable and undergo spontaneous cleavage to form 2-oxo-delta3-4,5,5-trimethylcyclopentenylacetate. The synthesis of 2-oxo-delta3-4,5,5-trimethylcyclopentenylacetyl-CoA was detected when an extract of (+)-camphor-grown Pseudomonas putida was incubated with 2-oxo-delta3-4,5,5-trimethylcyclopentenylacetate, CoA, ATP, and CoA ester synthetase ([http://www.ncbi.nlm.nih.gov/pubmed/6848481|Ougham et al., 1983]). The involvement of 2-oxo-delta3-4,5,5-trimethyl-cyclopentenylacetyl-CoA 1,2-monooxygenase was not experimentally established but it is suggested by the accumulation of the delta-lactone of 5-hydroxy-3,4,4-trimethyl-delta2-pimelyate from 2-oxo-delta3 -4,5,5-trimethylcyclopentenylacetate. The further metabolism of the ring cleavage remains to be elucidated.